MNXR110431: R06664

Reaction: Urdamycin F + 3 dTDP + 9 H(+) = dTDP-D-olivose + 2 dTDP-beta-L-rhodinose + Urdamycinone F
Mass and charge balanced.
Compounds:
- Urdamycin F (MNXM13237; chebi:32281), C43H58O18, charge 0, SMILES C[C@@H]1O[C@@H](O[C@@H]2C[C@H](C3=CC=C4C(=O)C5=C(C(=O)C4=C3O)[C@H](O)C[C@]3(O)C[C@@](C)(O)CC(=O)[C@]53O[C@H]3CC[C@H](O)[C@H](C)O3)O[C@H](C)[C@H]2O)CC[C@@H]1O[C@H]1C[C@@H](O)[C@H](O)[C@@H](C)O1
- dTDP (MNXM152; chebi:58369), C10H13N2O11P2, charge -3, SMILES CC1=CN([C@H]2C[C@H](O)[C@@H](COP(=O)([O-])OP(=O)([O-])[O-])O2)C(=O)NC1=O
- H(+) (MNXM1; mnx:PROTON), H, charge 1, SMILES [H+]
- dTDP-D-olivose (MNXM2670; chebi:29729), C16H26N2O14P2, charge 0, SMILES CC1=CN([C@H]2C[C@H](O)[C@@H](COP(=O)(O)OP(=O)(O)O[C@@H]3C[C@@H](O)[C@H](O)[C@@H](C)O3)O2)C(=O)NC1=O
- dTDP-beta-L-rhodinose (MNXM3590; chebi:32341), C16H26N2O13P2, charge 0, SMILES CC1=CN([C@H]2C[C@H](O)[C@@H](COP(=O)(O)OP(=O)(O)O[C@@H]3CC[C@H](O)[C@H](C)O3)O2)C(=O)NC1=O
- Urdamycinone F (MNXM6470; chebi:32284), C25H28O11, charge 0, SMILES C[C@H]1O[C@@H](C2=CC=C3C(=O)C4=C(C(=O)C3=C2O)[C@H](O)C[C@]2(O)C[C@@](C)(O)CC(=O)[C@]42O)C[C@@H](O)[C@@H]1O

The same reaction in each source database:
- KEGG R06664: Urdamycinone F + 2 dTDP-beta-L-rhodinose + dTDP-D-olivose <=> Urdamycin F + 3 dTDP
- ModelSEED rxn15635 (R06664): dTDP-D-olivose + Urdamycinone F + 2 dTDP-beta-L-rhodinose = 3 dTDP + Urdamycin F
